Ethylene (ET) biosynthesis and the signaling cascade pathway
Signaling Crosstalk between Salicylic Acid and Ethylene/Jasmonate in Plant Defense: Do We Understand What They Are Whispering?. Ning Li, et al. Int J Mol Sci. 2019 Feb;20(3):671. PMC6387439, F2

Ethylene (ET) biosynthesis and the signaling cascade pathway. (A) Model for the ET biosynthesis pathway. The precursor SAM is produced by SAMS with methionine as substrate. SAM is converted to the intermediate chemical ACC by ACS with the release of MTA as byproduct. MTA is recycled to methionine through the so-called Yang cycle. The rate-limiting enzyme ACS is highlighted in red. (B) Model for the ET signaling cascade. In the absence of ET, CTR1 phosphorylates EIN2 and the ET pathway is therefore blocked. In the presence of ET and when it is perceived by ET receptor (i.e., ETR1, ETHYLENE RESISTANT 1), the kinase activity of CTR1 is inactivated, the EIN2 CEND becomes dephosphorylated and cleaved. CEND subsequently translocates into the nucleus to attenuate EBFs E3 ligase function. In addition, CEND may bind to the UTR of EBF1/2 mRNA to perturb EBF1/2 translation in cytosol. Stabilized EIN3 protein then activates ERF transcription factors (i.e., ERF1 and ORA59) to elicit the ET response. Abbreviations: ACC, 1-Aminocyclopropane-1-carboxylic acid; ACO, ACC-oxidase; ACS, ACC synthase; CEND, C-terminal end of EIN2; CTR1, constitutive triple response 1; EBF1/2, EIN3-binding F-Box 1/2; EIN, ethylene insensitive; ER, endoplasmic reticulum; ERF, ethylene-response factor; ET, ethylene; ETR1: ethylene-resistant 1; MTA, methylthioadenosine; SAM, S-adenosyl methionine; SAMS, SAM synthase.

Possible Homo sapiens genes, matched automatically to the figure's text: ACACA, ACACB, KLK15, SLC31A1, EBF1, MECR, MAT1A, HBS1L, EBF2
